MNXR169568: reaction in the MetaNetX namespace

Reaction: AH2 + (5Z,8Z,11Z,14Z)-eicosatetraenoate + O2 = A + (15R)-hydroxy-(5Z,8Z,11Z,13E)-eicosatetraenoate + H2O
Not balanced or not checked.

The same reaction in each source database:
- Rhea 50856: (5Z,8Z,11Z,14Z)-eicosatetraenoate + AH2 + O2 = (15R)-hydroxy-(5Z,8Z,11Z,13E)-eicosatetraenoate + A + H2O
